# 14-membered ring macrolide antibiotic
KEGG drug group DG01874

[Class]
- Antibacterial
- DG01551  Macrolide antibiotic

[Members]
- Erythromycin
- D00140  Erythromycin (JP19/USP/INN)  <JP/US>
- D00851  Erythromycin estolate (USP); Erythromycin estorate (JAN)
- D01361  Erythromycin ethylsuccinate (JP19/USP)  <JP/US>
- D02009  Erythromycin lactobionate (JP19/USP)  <JP/US>
- D02184  Erythromycin stearate (JP19/USP)  <JP>
- D02523  Erythromycin acistrate (USAN)
- D02524  Erythromycin gluceptate (USP)
- D02525  Erythromycin propionate (USAN)
- D03098  Berythromycin (USAN/INN)
- D04054  Erythromycin salnacedin (USAN)
- D07909  Erythromycin thiocyanate
- D07910  Erythromycin stinoprate (INN)
- Oleandomycin
- C01946  Oleandomycin
- D02186  Oleandomycin phosphate (JAN)
- D01710  Roxithromycin (JP19/USAN/INN)  <JP>
- D01322  Troleandomycin (USAN/INN); Triacetyloleandomycin (JAN)
- Clarithromycin
- D00276  Clarithromycin (JP19/USP/INN)  <JP/US>
- D07710  Clarithromycin lactobionate
- D03865  Dirithromycin (USP/INN)
- D07242  Flurithromycin (INN)
- D04725  Lexithromycin (USAN/INN)
- D04896  Megalomicin potassium phosphate (USAN)
